TMEM14EP
Organism: Homo sapiens
Identifier: Q6UXP3
Protein name: Transmembrane protein 14EP

Regulation collected from pathway and interaction resources:
- AR (Androgen receptor) regulates transcription of TMEM14EP [HTRIdb; PMID 20610535]

Intercellular roles and location: intracellular, transmembrane, transmembrane predicted